# glyburide
Type: chemical
Organism: Homo sapiens
Identifier: CHEBI:5441

Targets:
- glyburide (chemical) down-regulates the activity of CFTR by chemical inhibition. PMID 1281220